Relations of Homo sapiens FTH1P27 in Comparative Toxicogenomics Database, through Pathway Commons

FTH1P27 is affected by sodium arsenite [PMID 29301061].